Organism: Arabidopsis thaliana
Source: ATRM (Arabidopsis Transcriptional Regulatory Map)

Activated targets (1):
- PR1 (AT2G14610), pathogenesis-related protein 1: PMID 16824183, 12897257, 10659709, 17369431, 11489188

Regulon: TGA3 regulon
Regulator gene: AT1G22070, transcription factor TGA3
